GRP75 modulates oncogenic Dbl-driven endocytosis derailed via the CHIP-mediated ubiquitin degradation pathway
GRP75 modulates oncogenic Dbl-driven endocytosis derailed via the CHIP-mediated ubiquitin degradation pathway. Xiuran Niu, et al. Cell Death Dis. 2018 Oct;9(10):971. PMC6155137, F8

Current results of GRP75 involved in the regulation of proto-Dbl activities are summarized together with previous published data,. See Discussion for details

Text mining of the figure suggests these Homo sapiens genes: RHO, CDC42, RAC1
